YNCH0005W (SGD:S000006698)
Organism: Saccharomyces cerevisiae S288C
Type: Gene Ontology causal activity model

Annotated activities:
- YNCH0005W acts in translational elongation [curator inference: PMID 9023104]
- YNCH0005W has triplet codon-amino acid adaptor activity [match to sequence model: PMID 9023104]
Other statements:
- YNCH0005W (located in cytosol) [direct assay: PMID 15706032]
- YNCH0005W (located in mitochondrion) [direct assay: PMID 15706032]